MNXR132283: non-specific serine/threonine protein kinase

Reaction: Arg-Pro-Arg-Thr-Ser-Ser-Phe-Ala (MNXM167111) + ATP (MNXM3) = Arg-Pro-Arg-Thr-Ser-Ser-phosphate-Phe-Ala (MNXM167116) + ADP (MNXM40333)
Not balanced or not checked.
Compounds:
- Arg-Pro-Arg-Thr-Ser-Ser-Phe-Ala (MNXM167111; sabiorkM:29278)
- ATP (MNXM3; chebi:30616), C10H12N5O13P3, charge -4, SMILES NC1=NC=NC2=C1N=CN2[C@@H]1O[C@H](COP(=O)([O-])OP(=O)([O-])OP(=O)([O-])[O-])[C@@H](O)[C@H]1O
- Arg-Pro-Arg-Thr-Ser-Ser-phosphate-Phe-Ala (MNXM167116; sabiorkM:29277)
- ADP (MNXM40333; chebi:456216), C10H12N5O10P2, charge -3, SMILES NC1=NC=NC2=C1N=CN2[C@@H]1O[C@H](COP(=O)([O-])OP(=O)([O-])[O-])[C@@H](O)[C@H]1O
EC numbers: 2.7.11.1 (non-specific serine/threonine protein kinase)

The same reaction in each source database:
- SABIO-RK 13732: ATP + Arg-Pro-Arg-Thr-Ser-Ser-Phe-Ala = ADP + Arg-Pro-Arg-Thr-Ser-Ser-phosphate-Phe-Ala
